CYP2C19, cytochrome P450, family 2, subfamily C, polypeptide 19 (Homo sapiens)
============================================================

Lipid-related gene in the LIPID MAPS Proteome Database (LMP001319). Gene ID 1557. UniProt P33261.

Synonyms: CPCJ; CYP2C; CYPIIC17; CYPIIC19; P450C2C; P450IIC19
Map Location: 10q24
EC Number: 1.14.13.-
Summary: This gene encodes a member of the cytochrome P450 superfamily of enzymes. The cytochrome P450 proteins are monooxygenases which catalyze many reactions involved in drug metabolism and synthesis of cholesterol, steroids and other lipids. This protein localizes to the endoplasmic reticulum and is known to metabolize many xenobiotics, including the anticonvulsive drug mephenytoin, omeprazole, diazepam and some barbiturates. Polymorphism within this gene is associated with variable ability to metabolize mephenytoin, known as the poor metabolizer and extensive metabolizer phenotypes. The gene is located within a cluster of cytochrome P450 genes on chromosome 10q24. [provided by RefSeq, Jul 2008]
Catalytic Activity: (+)-(R)-limonene + NADPH + O(2) = (+)-trans- carveol + NADP(+) + H(2)O.
Catalytic Activity: (-)-(S)-limonene + NADPH + O(2) = (-)-perillyl alcohol + NADP(+) + H(2)O.
Catalytic Activity: (-)-(S)-limonene + NADPH + O(2) = (-)-trans- carveol + NADP(+) + H(2)O.
Cofactor: Name=heme; Xref=ChEBI
Function: Responsible for the metabolism of a number of therapeutic agents such as the anticonvulsant drug S-mephenytoin, omeprazole, proguanil, certain barbiturates, diazepam, propranolol, citalopram and imipramine.
Induction: P450 can be induced to high levels in liver and other tissues by various foreign compounds, including drugs, pesticides, and carcinogens.
Similarity: Belongs to the cytochrome P450 family.
Subcellular Location: Endoplasmic reticulum membrane; Peripheral membrane protein. Microsome membrane; Peripheral membrane protein.
KEGG pathways: Chemical carcinogenesis; Serotonergic synapse
Reactome pathways: Synthesis of epoxy (EET) and dihydroxyeicosatrienoic acids (DHET)
GO function: enzyme binding (IPI); heme binding (IDA); iron ion binding (IEA); monooxygenase activity (IDA); oxidoreductase activity (IDA); oxygen binding (TAS); (R)-limonene 6-monooxygenase activity (IEA); (S)-limonene 6-monooxygenase activity (IEA); (S)-limonene 7-monooxygenase activity (IEA); steroid hydroxylase activity (IMP)
GO process: arachidonic acid metabolic process (TAS); drug metabolic process (IDA); epoxygenase P450 pathway (TAS); exogenous drug catabolic process (IDA); heterocycle metabolic process (IDA); monoterpenoid metabolic process (IDA); omega-hydroxylase P450 pathway (TAS); oxidation-reduction process (IDA); small molecule metabolic process (TAS); steroid metabolic process (IMP); xenobiotic metabolic process (TAS)
GO component: endoplasmic reticulum membrane (TAS); intracellular membrane-bounded organelle (TAS)
Domains: Cytochrome P450; Cytochrome P450, E-class, group I; Cytochrome P450, conserved site